Organism: Mus musculus

Ligands in cell-cell communication lists:
- Adm (Pro-adrenomedullin): listed by CellChatDB v2; ADM signalling; secreted signaling; PMID 33462236
- Calca (Calcitonin gene-related peptide 1): listed by CellChatDB v2; CALC signalling; secreted signaling; PMID 30741933, 18599553
- Calcb (Calcitonin gene-related peptide 2): listed by CellChatDB v2; CALC signalling; secreted signaling; PMID 30741933, 18599553
- Iapp (Islet amyloid polypeptide): listed by CellChatDB v2; IAPP signalling; secreted signaling; PMID 28149534

Receptor: Calcr+Ramp1